Ap1ar (MGI:MGI:2384822)
GO-CAM causal activity model. Organism: Mus musculus.

Annotated activities:
- Ap1ar has AP-1 adaptor complex binding [sequence orthology: GO_REF:0000008]
- Ap1ar has Arp2/3 complex binding [sequence orthology: GO_REF:0000008]
- Ap1ar has kinesin binding [sequence orthology: GO_REF:0000008]
- Ap1ar acts causally upstream of or within negative regulation of substrate adhesion-dependent cell spreading [mutant phenotype: PMID 22689987]
- Ap1ar acts causally upstream of or within regulation of Arp2/3 complex-mediated actin nucleation [mutant phenotype: PMID 22689987]
- Ap1ar acts causally upstream of or within intracellular protein localization (occurs in fibroblast; primary input Arpc2) [mutant phenotype: PMID 22689987]
- Ap1ar acts causally upstream of or within negative regulation of cell motility [mutant phenotype: PMID 22689987]
Other statements:
- Ap1ar (located in endosome) [direct assay: PMID 22689987]